# Nitroxyl + 2 Ferrocytochrome c + Oxygen + H+ <=> Nitrite + 2 Ferricytochrome c + H2O
KEGG reaction R10914

Equation:
Nitroxyl + 2 Ferrocytochrome c + Oxygen + H+ <=> Nitrite + 2 Ferricytochrome c + H2O

Compounds:
  H2O (C00001, H2O)
  Oxygen (C00007, O2)
  H+ (C00080, H)
  Nitrite (C00088, HNO2)
  Ferricytochrome c (C00125, C42H44FeN8O8S2R4)
  Ferrocytochrome c (C00126, C42H44FeN8O8S2R4)
  Nitroxyl (C20937, NHO)

Substrate-product pairs:
  Ferricytochrome c / Ferrocytochrome c (RC00016)
  Nitrite / Nitroxyl (RC00086)

Enzymes:
  hydroxylamine oxidase (cytochrome) (EC 1.7.3.6)

Comment:
  spontaneous
  the second step of two-step reaction (see R10230, R10913+R10914)

Cross-references:
  RHEA: 45047
